Pathway figure: Proposed interaction of AMPK on insulin signaling and GLUT4 translocation
Paper: Chronic AMPK activity dysregulation produces myocardial insulin resistance in the human Arg302Gln-PRKAG2 glycogen storage disease mouse model. Stephanie L Thorn, et al. EJNMMI Res. 2013;3:48-48. PMC3707764, F5

Caption: Proposed interaction of AMPK on insulin signaling and GLUT4 translocation. Potential targets of AMPK to alter insulin signaling of GLUT4 translocation through a direct inhibition of AS160 or via the mTOR pathway to inhibit Akt. The role that excessive glycogen levels play in the PRKAG2 mutation may also contribute to myocardial insulin resistance. PI3K, phosphatidylinositol 3-kinase; PIP3, phosphatidylinositol (3,4,5)-triphosphate; GLUT4, glucose transporter 4; PDK-1, phosphoinositide-dependent kinase-1; IRS, insulin receptor subunit.
